Mitogen-activated protein kinase-activated protein kinase-2 (MK2) and its role in cell survival, inflammatory signaling, and migration in promoting cancer
Mitogen-activated protein kinase-activated protein kinase-2 (MK2) and its role in cell survival, inflammatory signaling, and migration in promoting cancer. Deri Morgan, et al. Mol Carcinog. ;61(2):173-199. PMC8799529, F5

p38 MAPK-MK2 pathway mediates the late cytoplasmic G2/M checkpoint through its actions on RBPs and 14-3-3 accessory proteins in the cytosol. ATM and ATR cause the activation of p38 MAPK that forms a complex with MK2 and translocates out of the nucleus. At this stage, CHK1 phosphorylates 14-3-3 and CDC25 proteins initiating arrest at the G2/M checkpoint. In the cytoplasm, MK2 phosphorylates PARN, hnRNP A0, TTP and 14-3-3 proteins causing the stabilization of mRNA and the subsequent transcription of genes such as GADD45α that maintain the checkpoint status. The phosphorylation of 14-3-3 also maintains the sequestration of CDC25B/C contributing to the arrest at G2/M phase.

Text mining of the figure suggests these Homo sapiens genes: AIMP2, FZD4, NMUR1, LPAR3, LGR6, MRGPRX3, MRGPRX4, GPR151, OXER1, GPRC6A, MRGPRX1, VN1R17P, GPR166P, GRM1, GRM2, GRM3, GRM4, GRM5, GRM6, GRM7, GRM8, CASR, GABBR1, GABBR2, GPR156, GPR158, GPR179, GPRC5A, GPRC5B, GPRC5C, GPRC5D, GNAQ, GNAO1, NFKB1, RELA, SYT1, GORASP1, WNK1, MAPK1, MAPK3, MAPK11, MAPK12, MAPK13, MAPK14, MAPK8, MAPK9, MAPK10, CRK, GRAP2, AHSA1, POLDIP2, RPS6KA5, KCNA2, MAPKAPK2, FASLG, TGFB1, TGFB2, TGFB3
